Regulator: DRD1 (dopamine receptor D1)
Species: Homo sapiens
Database: CollecTRI2
Regulator class: other regulator or complex
Content: signed links from curated resources and from text mining of abstracts (ExTRI2); counts in brackets are statements of an increase or a decrease

Activated targets (2):
- SULT1A1 (sulfotransferase family 1A member 1): GOA; PMID 24136195
- SULT1A3 (sulfotransferase family 1A member 3): GOA; PMID 24136195
